2-(5-benzo(1,3)dioxol-5-yl-2-tert-butyl-3H-imidazol-4-yl)-6-methylpyridine hydrochloride
Mus musculus, Comparative Toxicogenomics Database, MeSH C519132

Interactions in context:
- 2-(5-benzo(1,3)dioxol-5-yl-2-tert-butyl-3H-imidazol-4-yl)-6-methylpyridine hydrochloride inhibits the reaction [Hydrogen Peroxide results in increased expression of ACTA2 protein] (PMID 32659284)
- 2-(5-benzo(1,3)dioxol-5-yl-2-tert-butyl-3H-imidazol-4-yl)-6-methylpyridine hydrochloride inhibits the reaction [Hydrogen Peroxide results in decreased expression of CDH1 protein] (PMID 32659284)
- 2-(5-benzo(1,3)dioxol-5-yl-2-tert-butyl-3H-imidazol-4-yl)-6-methylpyridine hydrochloride inhibits the reaction [Hydrogen Peroxide results in increased expression of COL1A1 protein] (PMID 32659284)
- 2-(5-benzo(1,3)dioxol-5-yl-2-tert-butyl-3H-imidazol-4-yl)-6-methylpyridine hydrochloride inhibits the reaction [Hydrogen Peroxide results in increased expression of VIM protein] (PMID 32659284)

Effects on cell and tissue processes:
- 2-(5-benzo(1,3)dioxol-5-yl-2-tert-butyl-3H-imidazol-4-yl)-6-methylpyridine hydrochloride results in increased positive regulation of cell death, in Mammary Glands, Animal, Cells, Cultured (PMID 25330770)
- 2-(5-benzo(1,3)dioxol-5-yl-2-tert-butyl-3H-imidazol-4-yl)-6-methylpyridine hydrochloride inhibits the reaction [Hydrogen Peroxide results in increased positive regulation of epithelial to mesenchymal transition], in Hepatocytes, Cell Line (PMID 32659284)
